Organism: Xenopus laevis

Steps in order:

Reaction 1: Translocation
Equation: Arrow/LRP5/6 [endoplasmic reticulum] → Arrow/LRP5/6 [plasma membrane (integral to plasma membrane)]
Regulated by: Boca/Mesd [endoplasmic reticulum]
Where:
  Arrow/LRP5/6: family of Homo sapiens LRP6, LRP5; Drosophila melanogaster arr
References, PMID: 12581524, 15473860, 12581525
Leads to: step 2, step 4

Reaction 2: Binding
Equation: Kremen [plasma membrane (integral to plasma membrane)] + Arrow/LRP5/6 [plasma membrane (integral to plasma membrane)] + Dkk [extracellular region] → Dkk:Arrow/LRP5/6:Kremen [plasma membrane]
Where:
  Kremen: any of KREMEN1, KREMEN2
  Dkk: any of DKK4, DKK3, DKK1, DKK2
  Dkk:Arrow/LRP5/6:Kremen = complex of Dkk, Kremen, Arrow/LRP5/6
References, PMID: 12050670, 15473860
Leads to: step 3

Reaction 3: Translocation
Equation: Arrow/LRP5/6 [plasma membrane (integral to plasma membrane)] → Arrow/LRP5/6 [endosome]
References, PMID: 12050670, 15473860

Reaction 4: Binding
Equation: Wise (IMR_0001162) [extracellular region] + Arrow/LRP5/6 [plasma membrane (integral to plasma membrane)] → Wise:Arrow/LRP5/6 {form 1} [plasma membrane]
Where:
  Wise:Arrow/LRP5/6 {form 1} = complex of Wise (IMR_0001162), Arrow/LRP5/6
References, PMID: 12900447, 15473860

Reaction 5: Activation
Equation: NLK [cytosol] → NLK [nucleus]
Regulated by: TAK1 [cytosol]
Where:
  NLK: family of Homo sapiens NLK; Caenorhabditis elegans lit-1
  TAK1: family of Homo sapiens MAP3K7; Caenorhabditis elegans mom-4
References, PMID: 12556497, 15473860, 10488343
Leads to: step 6

Reaction 6: Phosphorylation reaction
Equation: TCF → TCF_p {phosphorylated}
Takes place in: nucleus
Enzyme or catalyst: NLK
Where:
  TCF: family of Homo sapiens TCF7, LEF1, TCF7L2, TCF7L1; Caenorhabditis elegans pop-1; Drosophila melanogaster pan; Xenopus laevis tcf7l1.L
  TCF_p: family of Homo sapiens TCF7, LEF1, TCF7L2, TCF7L1; Caenorhabditis elegans pop-1; Drosophila melanogaster pan; Xenopus laevis tcf7l1.L
References, PMID: 12556497, 15473860, 10380924, 15066285, 10391247
Leads to: step 7

Reaction 7: Translocation
Equation: TCF_p {phosphorylated} [nucleus] → TCF_p {phosphorylated} [cytosol]
Regulated by: 14-3-3 [cytosol]
Where:
  14-3-3: family of Homo sapiens YWHAZ, YWHAE, YWHAH, YWHAQ, SFN, YWHAB, YWHAG; Caenorhabditis elegans par-5
References, PMID: 15473860, 15066285

Reaction 8: Binding
Equation: Chibby + beta-catenin → beta-catenin:Chibby {form 2}
Takes place in: nucleus
Where:
  Chibby: any of CBY1
  beta-catenin: family of Homo sapiens CTNNB1; Caenorhabditis elegans wrm-1; Drosophila melanogaster arm; Xenopus laevis ctnnb1.L
  beta-catenin:Chibby {form 2} = complex of beta-catenin, Chibby
References, PMID: 12712206, 15473860

Reaction 9: Binding
Equation: beta-catenin + ICAT → beta-catenin:Chibby {form 1}
Takes place in: nucleus
Where:
  ICAT: family of Homo sapiens CTNNBIP1; Xenopus laevis ctnnbip1.L
  beta-catenin:Chibby {form 1} = complex of beta-catenin, ICAT
References, PMID: 15473860, 10898789

Reaction 10: Binding
Equation: HSPG [plasma membrane (integral to plasma membrane)] + Wnt {palmitoylated} [extracellular region] → Wnt:HSPG [plasma membrane]
Where:
  HSPG: any of HSPG2, SDC3, SDC4, GPC1, GPC4, CD44, SDC1, AGRN, SDC2
  Wnt: family of Homo sapiens WNT10A, WNT1, WNT5B, WNT7A, WNT8A, WNT11, WNT10B, WNT7B, WNT4, WNT3A, WNT3, WNT9B, WNT9A, WNT8B, WNT2B, WNT2, WNT16, WNT5A, WNT6; Caenorhabditis elegans mom-2; Drosophila melanogaster wg
  Wnt:HSPG = complex of HSPG, Wnt {palmitoylated}
References, PMID: 10421371, 10978892, 15473860, 2158444

Reaction 11: Binding
Equation: SFRP + Wnt {palmitoylated} → Wnt:SFRP
Takes place in: extracellular region
Where:
  SFRP: any of SFRP4, FRZB, SFRP2
  Wnt:SFRP = complex of Wnt {palmitoylated}, SFRP
References, PMID: 15473860, 9096311, 8824257

Reaction 12: Binding
Equation: WIF + Wnt {palmitoylated} → Wnt:WIF
Takes place in: extracellular region
Where:
  WIF: any of WIF1
  Wnt:WIF = complex of WIF, Wnt {palmitoylated}
References, PMID: 10201374, 15473860

Members (sub-pathways included) (8): apc.L, axin1.L, csnk1e.L, ctnnb1.L, ctnnbip1.L, frat2.S, tcf7l1.L, tle4.S
Homo sapiens genes: AGRN, APC, AXIN1, AXIN2, BCL9, BTRC, CBY1, CD44, CREBBP, CSNK1E, CTNNB1, CTNNBIP1, CUL1, DKK1, DKK2, DKK3, DKK4, DVL1, DVL1P1, DVL2, DVL3, EP300, FRAT1, FRAT2, FRZB, FZD1, FZD10, FZD2, FZD3, FZD4, FZD5, FZD6, FZD7, FZD8, FZD9, GPC1, GPC4, GSK3B, HSPG2, IGS_0000036, IGS_0000037, IMR_0001162, IMR_0100839, KREMEN1, KREMEN2, LEF1, LRP5, LRP6, MAP3K7, NLK, O16147, PYGO1, PYGO2, SDC1, SDC2, SDC3, SDC4, SFN, SFRP2, SFRP4, SKP1, SMAD4, SMARCA4, TCF7, TCF7L1, TCF7L2, TLE1, TLE2, TLE3, TLE4, WIF1, WNT1, WNT10A, WNT10B, WNT11, WNT16, WNT2, WNT2B, WNT3, WNT3A, WNT4, WNT5A, WNT5B, WNT6, WNT7A, WNT7B, WNT8A, WNT8B, WNT9A, WNT9B, YWHAB, YWHAE, YWHAG, YWHAH, YWHAQ, YWHAZ
Drosophila melanogaster genes: Apc, Axn, Cul1, Roc1a, SkpA, arm, arr, boca, dsh, fz2, pan, por, slmb, wg
Caenorhabditis elegans genes: apr-1, lit-1, mom-1, mom-2, mom-4, par-5, pop-1, unc-37, wrm-1

Pathway: Canonical Wnt signaling pathway ( Xenopus axis formation Wnt signaling pathway Diagram )
INOH (Pathway Commons 12) MI0037049; GO: Wnt signaling pathway (GO:0016055)

Sub-pathways:
- Signaling with Wnt (Canonical) ( Xenopus axis formation Wnt signaling pathway Diagram ) (followed by: ; ; )
- Wnt secretory pathway (Canonical) ( Xenopus axis formation Wnt signaling pathway Diagram ) (followed by: ; ; )
- Signaling without Wnt (Canonical) ( Xenopus axis formation Wnt signaling pathway Diagram )

References, PMID: 15473860